# Levomilnacipran Drug Metabolism (PW132496)

Organism: Homo sapiens
Category: Metabolic

## Summary
Levomilnacipran is a drug that is not metabolized by the human body as determined by current research and biotransformer analysis. Levomilnacipran passes through the liver and is then excreted from the body mainly through the kidney.

## Proteins
Solute carrier organic anion transporter family member 1B1 (SLCO1B1, Q9Y6L6)

## Compounds and other labels in the diagram
Liver

## References
PMID 29126136